ydfUT
Escherichia coli K-12 MG1655, RegulonDB 14.5

Location: 1642489-1644304, reverse strand
Promoter sequences: the transcription start is the capital letter

Genes in order:
1. ydfU (b1560): Qin prophage; protein YdfU
2. ydfT (b1559): Qin prophage; putative antitermination protein Q

Transcription units:
- ydfU, ydfT. Weak evidence.
